Network diagram of the amino acid synthesis pathway reconstructed at the community level
Dissecting industrial fermentations of fine flavour cocoa through metagenomic analysis. Miguel Fernández-Niño, et al. Sci Rep. 2021;11:8638. PMC8060343, F7

Network diagram of the amino acid synthesis pathway reconstructed at the community level. Production pathways for l-leucine, l-phenylalanine, l-tyrosine. l-tryptophan, valine and l-threonine are shown (bold-highlighted). These aminoacids have been recognized as crucial precursors of flavour/odour (e.g. 3-Methyl-2-butanol) and bioactive compounds (e.g. naringenin) in fine flavour cocoa. Black arrows represent metabolic reactions occurring in all the species of the community model (i.e. S. cerevisiae, B. subilis, L. fermentum and A. aceti). Colours were used to indicate reactions that took place only on the indicated species.
